EC 1.14.13.178: methylxanthine N(1)-demethylase

Reaction catalysed:
- caffeine + NADH + O2 + H(+) = theobromine + formaldehyde + NAD(+) + H2O
- caffeine + NADPH + O2 + H(+) = theobromine + formaldehyde + NADP(+) + H2O
- theophylline + NADPH + O2 + H(+) = 3-methylxanthine + formaldehyde + NADP(+) + H2O
- theophylline + NADH + O2 + H(+) = 3-methylxanthine + formaldehyde + NAD(+) + H2O
- 1,7-dimethylxanthine + NADH + O2 + H(+) = 7-methylxanthine + formaldehyde + NAD(+) + H2O
- 1,7-dimethylxanthine + NADPH + O2 + H(+) = 7-methylxanthine + formaldehyde + NADP(+) + H2O
Comments:
- The enzyme from the bacterium Pseudomonas putida shares an NAD(P)H-FMN reductase subunit with EC 1.14.13.179, and has a 5-fold higher activity with NADH than with NADPH.
- Also demethylates 1-methylxantine with lower efficiency.
- Forms part of the degradation pathway of methylxanthines.
Class: Oxidoreductases (EC 1.-.-.-) > Acting on paired donors, with incorporation or reduction of molecular oxygen. The oxygen incorporated need not be derived from O2 (EC 1.14.-.-) > With NADH or NADPH as one donor, and incorporation of one atom of oxygen (EC 1.14.13.-)
Rhea reactions: 1,7-dimethylxanthine + NADH + O2 + H(+) = 7-methylxanthine + formaldehyde + NAD(+) + H2O (RHEA:30315); caffeine + NADH + O2 + H(+) = theobromine + formaldehyde + NAD(+) + H2O (RHEA:36267); caffeine + NADPH + O2 + H(+) = theobromine + formaldehyde + NADP(+) + H2O (RHEA:36271); theophylline + NADPH + O2 + H(+) = 3-methylxanthine + formaldehyde + NADP(+) + H2O (RHEA:36275); theophylline + NADH + O2 + H(+) = 3-methylxanthine + formaldehyde + NAD(+) + H2O (RHEA:36279); 1,7-dimethylxanthine + NADPH + O2 + H(+) = 7-methylxanthine + formaldehyde + NADP(+) + H2O (RHEA:36283)
Cofactors recorded on its proteins: [2Fe-2S] cluster (1)
Pathways recorded on its proteins:
- Alkaloid degradation (1)

Swiss-Prot proteins (1 in 1 organisms):
- Pseudomonas putida (Arthrobacter siderocapsulatus): ndmA (H9N289)
